Co-precorrin-2 (cpd40077) in ModelSEED biochemistry

formula C42H38CoN4O16, charge -8; SMILES C[C@@]1(CC(=O)[O-])C2=Cc3c(CC(=O)[O-])c(CCC(=O)[O-])c4[n]3[Co-2]35[N+]6=C(C=C7[C@@H](CCC(=O)[O-])[C@](C)(CC(=O)[O-])C(=CC(=[N+]23)[C@H]1CCC(=O)[O-])[NH+]75)C(CC(=O)[O-])C(CCC(=O)[O-])=C6[CH-]4; InChIKey CNJXPIWHLRQIGJ-LULJCQGRSA-H

Synonyms: cobalt-precorrin-2 hexaanion; {3,3',3'',3'''-[(7S,8S,12S,13S)-3,8,13,17-tetrakis(carboxymethyl)-8,13-dimethyl-3,7,8,12,13,20-hexahydroporphyrin-2,7,12,18-tetrayl-kappa(4)N(21),N(22),N(23),N(24)]tetrapropanoato(10-)}cobaltate(6-)

ChEBI 60053

Consumed in:
- S-Adenosyl-L-methionine + Co-precorrin-2 => S-Adenosyl-homocysteine + H+ + Cobalt-precorrin 3 (rxn49178)
- 3 H+ + Co-precorrin-2 <=> Co2+ + Precorrin 2 (rxn49762)